# 3-isopropylmalate dehydrogenase
EC 1.1.1.85
Class: Oxidoreductases > Acting on the CH-OH group of donors > With NAD+ or NADP+ as acceptor
Systematic name: (2R,3S)-3-isopropylmalate:NAD+ oxidoreductase
Also called: beta-isopropylmalic enzyme; beta-isopropylmalate dehydrogenase; threo-Ds-3-isopropylmalate dehydrogenase; 3-carboxy-2-hydroxy-4-methylpentanoate:NAD+ oxidoreductase

[Reaction]
(2R,3S)-3-isopropylmalate + NAD+ = 4-methyl-2-oxopentanoate + CO2 + NADH + H+ (overall reaction)
(1a) (2R,3S)-3-isopropylmalate + NAD+ = (2S)-2-isopropyl-3-oxosuccinate + NADH + H+
(1b) (2S)-2-isopropyl-3-oxosuccinate = 4-methyl-2-oxopentanoate + CO2 (spontaneous)

[Reactions in KEGG]
2-Oxobutanoate + CO2 + NADH + H+ <=> D-erythro-3-Methylmalate + NAD+ (R00994)
(2R,3S)-3-Isopropylmalate + NAD+ <=> 4-Methyl-2-oxopentanoate + CO2 + NADH + H+ (R10052)
(2R,3S)-3-Isopropylmalate + NAD+ <=> (2S)-2-Isopropyl-3-oxosuccinate + NADH + H+ (R04426)
4-Methyl-2-oxopentanoate + CO2 <=> (2S)-2-Isopropyl-3-oxosuccinate (R01652)

[Substrates]
(2R,3S)-3-isopropylmalate; NAD+; (2S)-2-isopropyl-3-oxosuccinate

[Products]
4-methyl-2-oxopentanoate; CO2; NADH; H+; (2S)-2-isopropyl-3-oxosuccinate

[Pathways]
Valine, leucine and isoleucine biosynthesis (map00290)
C5-Branched dibasic acid metabolism (map00660)
Metabolic pathways (map01100)
Biosynthesis of secondary metabolites (map01110)

[Comment]
The product decarboxylates spontaneously to yield 4-methyl-2-oxopentanoate.

[Orthologs]
3-isopropylmalate dehydrogenase (leuB, IMDH, K00052): budding yeast LEU2; Arabidopsis IMD3, IMD2; E. coli leuB
3-isopropylmalate/methylthioalkylmalate dehydrogenase (MAM-D, IMDH3, K21360): Arabidopsis IMD1

[History]
EC 1.1.1.85 created 1972, modified 1976

[References]
BURNS RO et al. THE BIOSYNTHESIS OF LEUCINE. III. THE CONVERSION OF ALPHA-HYDROXY-BETA-CARBOXYISOCAPROATE TO ALPHA-KETOISOCAPROATE. Biochemistry 2:1053-8 (1963) PMID:14087358
Parsons SJ and Burns RO. Purification and properties of beta-isopropylmalate dehydrogenase. J Biol Chem 244:996-1003 (1969) PMID:4889950
Nemeth A et al. Mirror image mutations reveal the significance of an intersubunit ion cluster in the stability of 3-isopropylmalate dehydrogenase. FEBS Lett 468:48-52 (2000) PMID:10683439
CALVO JM et al. THE ABSOLUTE CONFIGURATION OF ALPHA-HYDROXY-BETA-CARBOXYISOCAPROIC ACID (3-ISOPROPYLMALIC ACID), AN INTERMEDIATE IN LEUCINE BIOSYNTHESIS. Biochemistry 19:2024-7 (1964) PMID:14269331
